ZMIZ2 (zinc finger, MIZ-type containing 2)
Signalling relations curated in SPIKE. Organism: Homo sapiens.

- Interacts with: PIN1 (Y2H) [PMID 16189514]; SALL2 (Y2H) [PMID 16189514]